Organism: Mycoplasma mobile (strain ATCC 43663 / 163K / NCTC 11711) (Mesomycoplasma mobile)

Member: Bifunctional protein FolD, gene folD (MMOB1600), UniProt Q6KID0, EC 1.5.1.5, 3.5.4.9
  (6R)-5,10-methylene-5,6,7,8-tetrahydrofolate + NADP(+) = (6R)-5,10-methenyltetrahydrofolate + NADPH [RHEA:22812]
  (6R)-5,10-methenyltetrahydrofolate + H2O = (6R)-10-formyltetrahydrofolate + H(+) [RHEA:23700]
  Evidence for the pathway: by sequence model
Member: Serine hydroxymethyltransferase, gene glyA (MMOB4710), UniProt Q6KHH3, EC 2.1.2.1
  (6R)-5,10-methylene-5,6,7,8-tetrahydrofolate + glycine + H2O = (6S)-5,6,7,8-tetrahydrofolate + L-serine [RHEA:15481]
  Cofactors: pyridoxal 5'-phosphate
  Location: Cytoplasm
  Evidence for the pathway: by sequence model

Pathway: tetrahydrofolate interconversion (one-carbon metabolism) in Mycoplasma mobile (strain ATCC 43663 / 163K / NCTC 11711) (Mesomycoplasma mobile).
